chloride peroxidase (heme dependent) (EC 1.11.1.10): catalytic mechanism

The heme-dependent chloroperoxidase (CPO) is a ~250 residue heme-containing glycoprotein that is secreted by various fungi. It was first identified in Caldariomyces fumago where it catalyses the hydrogen peroxide-dependent chlorination of cyclopentanedione during the biosynthesis of the antibiotic caldarioymcin. As with many of the peroxidases, it also catalyses the iodination and bromination of a wide range of substrates, dehydrogenation reactions, catalyse-type reactions (facilitating the decomposition of hydrogen peroxide to oxygen and water) and P450-like oxygen insertion reactions. The capability of chloroperoxidase to perform these diverse reactions makes it one of the most versatile of all known heme proteins.
Reference protein: Chloroperoxidase, CPO (P04963) of Leptoxyphium fumago (Caldariomyces fumago)
Reaction: hydron (CHEBI:15378) + chloride (CHEBI:17996) + hydrogen peroxide (CHEBI:16240) + alkane (CHEBI:18310) => 2 water (CHEBI:15377) + chloroalkane (CHEBI:23128)

Catalytic residues:
- Glu204 (Glu183 in PDB 2cpo chain A, CATH 1.10.489.10): activator, electrostatic stabiliser, hydrogen bond acceptor, hydrogen bond donor, proton acceptor, proton donor, proton relay
- Cys50 (Cys29 in PDB 2cpo chain A, CATH 1.10.489.10): activator, covalently attached, metal ligand
- His126 (His105 in PDB 2cpo chain A, CATH 1.10.489.10): electrostatic stabiliser, hydrogen bond acceptor, hydrogen bond donor, proton acceptor, proton donor
- Asp127 (Asp106 in PDB 2cpo chain A, CATH 1.10.489.10): electrostatic stabiliser, hydrogen bond acceptor, increase acidity, increase basicity

Mechanism proposal 1 (rating 3 of 3): The hydrogen peroxide, once bound to the heme cofactor, undergoes self de-protonation to produce the activated species. The activated hydrogen peroxide species collapses, with concomitant movement of an electron pair to the iron centre of heme, and shuttling of a single electron out into the porphyrin ring of the cofactor. This generates the so-called compound I. The chloride ion initiates a nucleophilic attack on the oxo group of Compound I in an addition reaction which results in the donation of two electrons to the iron centre, and a single electron being transferred to the prophyrin ring. The intermediate deprotonates Glu183, which in turn deprotonates His105. His105 deprotonates Glu183, which in turn deprotonates the alkane. This initiates a nucleophilic attack upon the heme-bound hypochlorous acid in a substitution reaction.
Step 1. Hydrogen peroxide binds to the Fe(III) centre of the heme cofactor, displacing water. The hydrogen peroxide undergoes self de-protonation to produce the activated species.
Step 2. The activated hydrogen peroxide species collapses, with concomitant movement of an electron pair to the iron centre of heme, and shuttling of a single electron out into the porphyrin ring of the cofactor. This generates the so-called compound I.
Step 3. The chloride ion initiates a nucleophilic attack on the oxo group of Compound I in an addition reaction which results in the donation of two electrons to the iron centre, and a single electron being transferred to the prophyrin ring.
Step 4. The intermediate deprotonates Glu183, which in turn deprotonates His105.
Step 5. His105 deprotonates Glu183, which in turn deprotonates the alkane. This initiates a nucleophilic attack upon the heme-bound hypochlorous acid in a substitution reaction. R represents the organic portion of the substrate to be halogenated. The exact mechanism of this step is unclear and may well depend upon the nature of the R group.
Step 6. The exact mechanism by which the hydroxide is re-protonated and then dissociates from the Fe(III) centre is not entirely clear. The proton probably comes from a water molecule.
Chemical components: bimolecular nucleophilic addition, intermediate terminated, inferred reaction step, overall product formed, bimolecular nucleophilic substitution, native state of enzyme regenerated, proton relay, redox reaction, cofactor used, heterolysis, overall reactant used, intermediate formation, proton transfer
References: Synthetic active site analogues of heme–thiolate proteins Characterization and identification of intermediates of the catalytic cycles of cytochrome P450cam and chloroperoxidase (PMID:11293549); Identification of intermediates in the catalytic cycle of chloroperoxidase (PMID:9195874); Stereochemistry of the chloroperoxidase active site: crystallographic and molecular-modeling studies (PMID:9751642); Two-dimensional NMR study of the heme active site structure of chloroperoxidase. (PMID:12488315); Quantum mechanical/molecular mechanical study on the mechanisms of compound I formation in the catalytic cycle of chloroperoxidase: an overview on heme enzymes. (PMID:18597525); Proximal Pocket Hydrogen Bonds Significantly Influence the Mechanism of Chloroperoxidase Compound I Formation. (PMID:26339752)
